Pathway figure: A previously developed model of minimal network  is utilized to elucidate some of the robust systems level regulatory mechanisms in apoptosis signaling
Paper: Monte Carlo Study Elucidates the Type 1/Type 2 Choice in Apoptotic Death Signaling in Healthy and Cancer Cells. Subhadip Raychaudhuri, et al. Cells. 2013 Jun;2(2):361-392. PMC3972686, F8

Caption: A previously developed model of minimal network [] is utilized to elucidate some of the robust systems level regulatory mechanisms in apoptosis signaling. This signaling network can be thought of as a highly coarse-grained representation of the full apoptotic signaling network. The following rate constants were used: 2 × 10−4 (for the type 1 pathway); 1.0, 10−7 and 10−1 (for the type 2 pathway). X0 measures the strength of an apoptotic stimulus (varied in ). Initial numbers for all other the molecules (X1, X2, X3) were assumed to be 100.
